Drug group: Gusperimus
KEGG drug group DG00740

## Members
D08032  Gusperimus (INN)
D01566  Gusperimus trihydrochloride (USAN); Gusperimus hydrochloride (JAN)  <JP>

## Comment
ATC code: L04AA19
